Caption: Posited future direction to elucidate the epigenetic basis of alcohol-cannabinergic pathway associations. We have demonstrated that alcohol induces cannabinoid receptors activity in monocyte-derived dendritic cells. In addition, our group has preliminary evidence on the ability of chronic alcohol exposure to induce H4K12 acetylation. However, whether this increase in acetylation is in turn associated with the regulation of cannabinoid receptors and cannabinoid signaling pathways need further investigation. Therefore, the epigenetic basis of alcohol-cannabinergic pathway association’s need continued examination.
Paper: Epigenetic Interactions between Alcohol and Cannabinergic Effects: Focus on Histone Modification and DNA Methylation. Tiyash Parira, et al. J Alcohol Drug Depend. 2017 Apr;5(2):259. PMC5515243, Figure 3
Pathway figure: Posited future direction to elucidate the epigenetic basis of alcohol-cannabinergic pathway associations
